Possible Homo sapiens genes, matched automatically to the figure's text: CD19, CD79A, LYN, BTK, PLCG2, BCL10, MALT1, BCL2
Possible Mus musculus genes, matched automatically to the figure's text: Cd19, Cd79a, Lyn, Btk, Plcg2, Bcl10, Malt1, Bcl2, tk

Caption: Hypothetical model of action of EC-7072 targeting the BCR signaling pathway in CLL cells. Red downwards arrows (↓) represent downregulation of protein or transcriptional expression in CLL cells upon EC-7072 treatment. Left tack symbols (⊣) represent reduced phosphorylation levels of key components of the BCR cascade in primary CLL cells after exposure to EC-7072.
Paper: The Mithralog EC-7072 Induces Chronic Lymphocytic Leukemia Cell Death by Targeting Tonic B-Cell Receptor Signaling. Seila Lorenzo-Herrero, et al. Front Immunol. 2019;10:2455. PMC6813538, F8
Pathway figure: Action of EC-7072 targeting the BCR signaling pathway in CLL cells
